Curated chemical-gene interactions, Comparative Toxicogenomics Database
Organism: Sus scrofa

Effects on cell and tissue processes:
- the compound results in increased cGMP biosynthetic process, in Kidney Tubules, Proximal, Cell Line (PMID 12695417)
- Cyclosporine inhibits the reaction [the compound results in increased cGMP biosynthetic process], in Kidney Tubules, Proximal, Cell Line (PMID 12695417)
- Vitamin K 3 inhibits the reaction [the compound results in increased cGMP biosynthetic process], in Kidney Tubules, Proximal, Cell Line (PMID 12695417)
- 1,2-Dihydroxybenzene-3,5-Disulfonic Acid Disodium Salt inhibits the reaction [the compound results in increased guanylate cyclase activity], in Kidney Tubules, Proximal, Cell Line (PMID 12695417)
- Acetylcysteine inhibits the reaction [the compound results in increased guanylate cyclase activity], in Kidney Tubules, Proximal, Cell Line (PMID 12695417)
- the compound results in increased guanylate cyclase activity, in Kidney Tubules, Proximal, Cell Line (PMID 12695417)
- Quercetin inhibits the reaction [the compound results in increased guanylate cyclase activity], in Kidney Tubules, Proximal, Cell Line (PMID 12695417)

Compound: Bradykinin (MeSH D001920)
